A KEGG ortholog group

Functional classification:
  KEGG Orthology (KO) > Brite Hierarchies > Protein families: genetic information processing > Ribosome biogenesis
  Enzymes > 5. Isomerases > 5.6  Isomerases altering macromolecular conformation > 5.6.2  Enzymes altering nucleic acid conformation > 5.6.2.7  DEAD-box RNA helicase
  Ribosome biogenesis > Eukaryotic type > Pre-60S particles > Helicases

Name of this ortholog: ATP-dependent RNA helicase DBP3
KEGG ortholog K14811
Symbol: DBP3
EC: 5.6.2.7

Genes in model organisms:
  Saccharomyces cerevisiae (budding yeast): DBP3
  Arabidopsis thaliana (thale cress): STRS1
  Schizosaccharomyces pombe (fission yeast): dbp3
  Oryza sativa japonica (Japanese rice): 4342981

Cross-references:
  COG: COG0513
  GO: 0003724

References:
  Bernstein KA et al. Comprehensive mutational analysis of yeast DEXD/H box RNA helicases involved in large ribosomal subunit biogenesis. Mol Cell Biol 26:1195-208 (2006) PMID:16449635
  Weaver PL et al. Dbp3p, a putative RNA helicase in Saccharomyces cerevisiae, is required for efficient pre-rRNA processing predominantly at site A3. Mol Cell Biol 17:1354-65 (1997) PMID:9032262
